The basal complex

Organism: Plasmodium falciparum 3D7
Source: Malaria Parasite Metabolic Pathways (MPMP)

Proteins in the map:
- BCP1: PF3D7_1436200 (basal complex protein 1 BCP1)
- BTP1: PF3D7_0611600 (basal complex transmembrane protein 1)
- BTP2: PF3D7_0704100 (basal complex transmembrane protein 2)
- CINCH: PF3D7_0407800 (coordinator of nascent cell detachment CINCH)
- HAD2: PF3D7_1205200 (morn1-associated had phosphatase, putative)
- MORN1 (EC 2.7.1.68): PF3D7_1031200 (MORN repeat-containing protein 1)

Category: Morphology and Pathology > Morphology of sub-cellular organelles
